# phosphatidylinositol-4,5-bisphosphate 3-kinase catalytic subunit beta
Class: enzyme
Family: Phosphatidylinositol-4,5-bisphosphate 3-kinase family; Phosphatidylinositol kinases
Genes: human PIK3CB; mouse Pik3cb; rat Pik3cb

Ligands:
1. Approved drug: alpelisib (inhibitor, inhibition; pIC50 5.9; human; PMID 23726034)
2. Approved drug: copanlisib (inhibitor, inhibition; pIC50 8.4; human; PMID 24170767)
3. Approved drug: duvelisib (inhibitor, inhibition; pIC50 7.1; human; PMID 24211136)
4. Approved drug: idelalisib (inhibitor, inhibition; pIC50 6.2; human; PMID 20959606)
5. Approved drug: inavolisib (inhibitor, inhibition; pKi 7.0; human)
6. PIK-108 (allosteric modulator, negative, selective; pIC50 7.6; human; PMID 22524426)
7. AMG319 (inhibitor, inhibition; pIC50 5.6; human; PMID 25469863)
8. AZ2 (inhibitor, inhibition; pIC50 4.5; human; PMID 30718815)
9. AZD3458 (inhibitor, inhibition; pIC50 4.5; human; PMID 29852070)
10. AZD6482 (inhibitor, inhibition; pIC50 8.0; human; PMID 22906130)
11. AZD8154 (inhibitor, inhibition; pKi 5.9; human)
12. AZD8186 (inhibitor, inhibition, selective; pIC50 8.4; human; PMID 25398829)
13. AZD8835 (inhibitor, inhibition; pIC50 6.4; human; PMID 26475521)
14. BAY-8400 (inhibitor, inhibition; pIC50 6.9; human; PMID 34428039)
15. BGT-226 (inhibitor, inhibition; pIC50 7.2; human; PMID 22357447)
16. DS-7423 (inhibitor, inhibition; pIC50 5.9; human; PMID 24504419)
17. KU-0060648 (inhibitor, inhibition; pIC50 9.3; human; PMID 23855836)
18. LY 294002 (inhibitor, inhibition; pKd 6.6; human; PMID 24533473)
19. LY 294002 (inhibitor, inhibition; pIC50 6.6; human; PMID 23855836)
20. NVP-CLR457 (inhibitor, inhibition; pIC50 8.1; human; PMID 35500094)
21. PF-06843195 (inhibitor, inhibition; pKi 8.7; human; PMID 33356246)
22. PI 3-Kg inhibitor (inhibitor, inhibition; pIC50 6.6; human; PMID 16127437)
23. PI-103 (inhibitor, inhibition; pIC50 8.5; human; PMID 19584227)
24. PI-3065 (inhibitor, inhibition; pIC50 6.0; human; PMID 24919154)
25. PIK-75 (inhibitor, inhibition; pIC50 6.1; human; PMID 17601739)
26. PIK-75 (inhibitor, inhibition; pIC50 5.9; human; PMID 16647110)
27. PP121 (inhibitor, inhibition; pIC50 5.8; human; PMID 18849971)
28. RV6153 (inhibitor, inhibition; pIC50 5.3; human)
29. SAR260301 (inhibitor, inhibition, selective; pIC50 7.6; human; PMID 24387221)
30. TG-100-115 (inhibitor, inhibition; pIC50 5.9; human; PMID 17685602)
31. TGX-221 (inhibitor, inhibition; pIC50 8.3; human; PMID 15834429)
32. VS-5584 (inhibitor, inhibition, selective; pIC50 7.2; human; PMID 23270925)
33. ZSTK474 (inhibitor, inhibition; pIC50 7.4-7.8; human; PMID 16622124)
34. acalisib (inhibitor, inhibition; pIC50 5.5; human; PMID 24133210)
35. amdizalisib (inhibitor, inhibition; pIC50 7.1; human)
36. apitolisib (inhibitor, inhibition; pIC50 7.6; human; PMID 21981714)
37. bimiralisib (inhibitor, inhibition, selective; pKd 8.0; human)
38. compound 12b [PMID: 31465220] (inhibitor, inhibition; pKd 5.1; human; PMID 31465220)
39. compound 15a [PMID: 32069401] (inhibitor, inhibition; pIC50 9.2; human; PMID 32069401)
40. compound 20f [PMID: 28520415] (inhibitor, inhibition; pIC50 7.1; human; PMID 28520415)
41. compound 27 [PMID: 35834807] (inhibitor, inhibition; pIC50 6.8; human; PMID 35834807)
42. compound 2q [PMID: 30986068] (inhibitor, inhibition; pIC50 5.3; human; PMID 30986068)
43. compound 41 [PMID: 31855425] (inhibitor, inhibition; pIC50 5.7; human; PMID 31855425)
44. compound 5d [PMID: 31335136] (inhibitor, inhibition; pIC50 9.1; human; PMID 31335136)
45. compound 82 [PMID: 21332118] (inhibitor, inhibition; pKi 8.7; human; PMID 21332118)
46. dezapelisib (inhibitor, inhibition; pIC50 6.3; human)
47. eganelisib (inhibitor, inhibition; pKd 7.1; human; PMID 27660692)
48. fimepinostat (inhibitor, inhibition; pIC50 7.3; human; PMID 22693356)
49. izorlisib (inhibitor, inhibition; pIC50 6.9; human; PMID 21316229)
50. nemiralisib (inhibitor, inhibition; pIC50 5.8; human; PMID 26301626)
51. neolymphostin A (inhibitor, inhibition; pKd 8.2; human; PMID 30380865)
52. omipalisib (inhibitor, inhibition; pKi 6.9; human; PMID 24900173)
53. panulisib (inhibitor, inhibition; pIC50 6.8; human; PMID 25700704)
54. pictilisib (inhibitor, inhibition; pKi 7.2; human)
55. pictilisib (inhibitor, inhibition, family selective; pIC50 7.5; human; PMID 18754654)
56. pilaralisib (inhibitor, inhibition; pIC50 6.4; human)
57. puquitinib (inhibitor, inhibition; pIC50 6.0; human; PMID 28418085)
58. samotolisib (inhibitor, inhibition; pIC50 7.1; human)
59. seletalisib (inhibitor, inhibition; pIC50 5.7; human; PMID 28442583)
60. serabelisib (inhibitor, inhibition; pIC50 5.0; human)
61. taselisib (inhibitor, inhibition; pKi 8.0; human; PMID 23662903)
62. taselisib (inhibitor, inhibition; pKi 7.3; human)
63. tenalisib (inhibitor, inhibition; pIC50 5.4; human)
64. vulolisib (inhibitor, inhibition; pIC50 6.8; human)
65. wortmannin (inhibitor, inhibition; pKd 8.1; human; PMID 30380865)
66. zandelisib (inhibitor, inhibition; pIC50 6.3-6.7; human)